Protein lipoylation via endogenous pathway in Dechloromonas aromatica (strain RCB)

Class: Protein modification

Sub-pathway: protein N(6)-(lipoyl)lysine from octanoyl-[acyl-carrier-protein]
Step 1 of 2: Octanoyltransferase, gene lipB (Daro_0288), UniProt Q47JD4, EC 2.3.1.181
  octanoyl-[ACP] + L-lysyl-[protein] = N(6)-octanoyl-L-lysyl-[protein] + holo-[ACP] + H(+) [RHEA:17665]
  Location: Cytoplasm
  Evidence for the pathway: by sequence model
Step 2 of 2: Lipoyl synthase, gene lipA (Daro_0287), UniProt Q47JD5, EC 2.8.1.8
  [[Fe-S] cluster scaffold protein carrying a second [4Fe-4S](2+) cluster] + N(6)-octanoyl-L-lysyl-[protein] + 2 oxidized [2Fe-2S]-[ferredoxin] + 2 S-adenosyl-L-methionine + 4 H(+) = [[Fe-S] cluster scaffold protein] + N(6)-[(R)-dihydrolipoyl]-L-lysyl-[protein] + 4 Fe(3+) + 2 hydrogen sulfide + 2 5'-deoxyadenosine + 2 L-methionine + 2 reduced [2Fe-2S]-[ferredoxin] [RHEA:16585]
  Cofactors: [4Fe-4S] cluster
  Location: Cytoplasm
  Evidence for the pathway: by sequence model
